Clcf1
Organism: Mus musculus
Protein name: Cardiotrophin-like cytokine factor 1

Receptors in cell-cell communication lists:
- Cntfr (Ciliary neurotrophic factor receptor subunit alpha): listed by Baccin 2020, Cain 2020, CellTalkDB, ConnectomeDB2025, Ding 2016, NicheNet v1, OmniPath ligrecextra, Skelly 2018, Yuzwa 2016; inferred from the human pair; stimulation; Cytokine; secreted ligand; curators' verdict: incorrect; PMID 15450249, 11285233, 11294841, 10966616, 36930708
- Crlf1 (Cytokine receptor-like factor 1): listed by Baccin 2020, Cain 2020, CellTalkDB, LIANA mouse consensus, NicheNet v1, OmniPath ligrecextra, Skelly 2018, Yuzwa 2016; stimulation; Cytokine; secreted ligand; curators' verdict: incorrect; PMID 15917337, 10966616, 16782820, 36930708
- Il6st (Interleukin-6 receptor subunit beta): listed by Baccin 2020, Cain 2020, CellTalkDB, ConnectomeDB2025, NicheNet v1, OmniPath ligrecextra, Skelly 2018; inferred from the human pair; stimulation; Cytokine; secreted ligand; curators' verdict: correct; PMID 26198769, 10966616, 11285233, 9143707, 36930708
- Lifr (Leukemia inhibitory factor receptor): listed by Baccin 2020, Cain 2020, ConnectomeDB2025, NicheNet v1, OmniPath ligrecextra, Skelly 2018; inferred from the human pair; stimulation; Cytokine; secreted ligand; curators' verdict: irrelevant; PMID 10966616, 11285233, 36930708
- Esr2 (Estrogen receptor beta): listed by NicheNet v1, Yuzwa 2016; predicted
- Sorl1 (Sortilin-related receptor): listed by ConnectomeDB2025, LIANA mouse consensus; inferred from the human pair; PMID 26858303
- Cntfr+Il6st+Lifr: listed by LIANA mouse consensus
- Cntfr+Lifr+Il6st: listed by CellChatDB v2; LIFR signalling; secreted signaling; KEGG: mmu04060
- Esr1 (Estrogen receptor): listed by Yuzwa 2016
- Ncoa3 (Nuclear receptor coactivator 3): listed by Yuzwa 2016